Organism: Homo sapiens (Human)

Member: 3-ketoacyl-CoA thiolase, mitochondrial, gene ACAA2, UniProt P42765, EC 2.3.1.16, 2.3.1.9, 3.1.2.-, 3.1.2.1, 3.1.2.2
  an acyl-CoA + acetyl-CoA <=> a 3-oxoacyl-CoA + CoA [RHEA:21564] PMID:25478839
  2 acetyl-CoA <=> acetoacetyl-CoA + CoA [RHEA:21036] PMID:25478839
  acetyl-CoA + H2O => acetate + CoA + H(+) [RHEA:20289] PMID:25478839
  propanoyl-CoA + H2O => propanoate + CoA + H(+) [RHEA:40103] PMID:25478839
  butanoyl-CoA + H2O => butanoate + CoA + H(+) [RHEA:40111] PMID:25478839
  hexanoyl-CoA + H2O => hexanoate + CoA + H(+) [RHEA:40115] PMID:25478839
  octanoyl-CoA + H2O => octanoate + CoA + H(+) [RHEA:30143] PMID:25478839
  decanoyl-CoA + H2O => decanoate + CoA + H(+) [RHEA:40059] PMID:25478839
  dodecanoyl-CoA + H2O => dodecanoate + CoA + H(+) [RHEA:30135] PMID:25478839
  tetradecanoyl-CoA + H2O => tetradecanoate + CoA + H(+) [RHEA:40119] PMID:25478839
  hexadecanoyl-CoA + H2O => hexadecanoate + CoA + H(+) [RHEA:16645]
  Location: Mitochondrion
  Evidence for the pathway: experimental (PMID:25478839)
Member: Acyl-CoA dehydrogenase family member 11, gene ACAD11, UniProt Q709F0, EC 1.3.8.8
  a long-chain 2,3-saturated fatty acyl-CoA + oxidized [electron-transfer flavoprotein] + H(+) => a long-chain (2E)-enoyl-CoA + reduced [electron-transfer flavoprotein] [RHEA:17721] PMID:21237683
  Cofactors: FAD
  Location: Peroxisome. Mitochondrion membrane
  Evidence for the pathway: curator inference (PMID:21237683)
Member: Acetyl-CoA acetyltransferase, mitochondrial, gene ACAT1, UniProt P24752, EC 2.3.1.9
  2 acetyl-CoA <=> acetoacetyl-CoA + CoA [RHEA:21036] PMID:1715688, PMID:17371050, PMID:7728148, PMID:9744475
  propanoyl-CoA + acetyl-CoA <=> 2-methyl-3-oxobutanoyl-CoA + CoA [RHEA:30719] PMID:17371050
  Regulation: Activated by potassium ions, but not sodium ions.
  Location: Mitochondrion
  Evidence for the pathway: experimental (PMID:1715688, PMID:7728148, PMID:9744475)
Member: Carnitine O-palmitoyltransferase 1, liver isoform, gene CPT1A, UniProt P50416, EC 2.3.1.21, 2.3.1.-
  (R)-carnitine + hexadecanoyl-CoA => O-hexadecanoyl-(R)-carnitine + CoA [RHEA:12661] PMID:11350182, PMID:14517221, PMID:16651524, PMID:9691089
  succinyl-CoA + L-lysyl-[protein] = N(6)-succinyl-L-lysyl-[protein] + CoA + H(+) [RHEA:16261] PMID:29425493
  Regulation: Inhibited by malonyl-CoA.
  Location: Mitochondrion outer membrane; Multi-pass membrane protein
Member: Carnitine O-palmitoyltransferase 1, muscle isoform, gene CPT1B, UniProt Q92523, EC 2.3.1.21
  (R)-carnitine + hexadecanoyl-CoA => O-hexadecanoyl-(R)-carnitine + CoA [RHEA:12661] PMID:9344464
  Location: Mitochondrion outer membrane; Multi-pass membrane protein
  Function: Catalyzes the transfer of the acyl group of long-chain fatty acid-CoA conjugates onto carnitine, an essential step for the mitochondrial uptake of long-chain fatty acids and their subsequent beta-oxidation in the mitochondrion.
Member: Carnitine O-palmitoyltransferase 2, mitochondrial, gene CPT2, UniProt P23786, EC 2.3.1.21
  O-hexadecanoyl-(R)-carnitine + CoA => (R)-carnitine + hexadecanoyl-CoA [RHEA:12661] PMID:20538056, PMID:24780397
  octanoyl-CoA + (R)-carnitine = O-octanoyl-(R)-carnitine + CoA [RHEA:17177] PMID:20538056
  decanoyl-CoA + (R)-carnitine = O-decanoyl-(R)-carnitine + CoA [RHEA:44828] PMID:20538056
  dodecanoyl-CoA + (R)-carnitine = O-dodecanoyl-R-carnitine + CoA [RHEA:40279] PMID:20538056
  tetradecanoyl-CoA + (R)-carnitine = O-tetradecanoyl-(R)-carnitine + CoA [RHEA:44832] PMID:20538056
  (R)-carnitine + octadecanoyl-CoA = O-octadecanoyl-(R)-carnitine + CoA [RHEA:44840] PMID:20538056
  eicosanoyl-CoA + (R)-carnitine = O-eicosanoyl-(R)-carnitine + CoA [RHEA:44844] PMID:20538056
  (9Z)-tetradecenoyl-CoA + (R)-carnitine = O-(9Z)-tetradecenoyl-(R)-carnitine + CoA [RHEA:44848] PMID:20538056
  (5Z)-tetradecenoyl-CoA + (R)-carnitine = O-(5Z)-tetradecenoyl-(R)-carnitine + CoA [RHEA:44852] PMID:20538056
  (R)-carnitine + (9Z)-octadecenoyl-CoA = O-(9Z)-octadecenoyl-(R)-carnitine + CoA [RHEA:44856] PMID:20538056
  4,8-dimethylnonanoyl-CoA + (R)-carnitine = O-4,8-dimethylnonanoyl-(R)-carnitine + CoA [RHEA:44860] PMID:20538056
  Regulation: Inhibited by trans-2-hexadecanoyl-CoA.
  Location: Mitochondrion inner membrane; Peripheral membrane protein; Matrix side
  Evidence for the pathway: experimental (PMID:20538056)
Member: Peroxisomal carnitine O-octanoyltransferase, gene CROT, UniProt Q9UKG9, EC 2.3.1.137
  octanoyl-CoA + (R)-carnitine = O-octanoyl-(R)-carnitine + CoA [RHEA:17177] PMID:10486279
  4,8-dimethylnonanoyl-CoA + (R)-carnitine = O-4,8-dimethylnonanoyl-(R)-carnitine + CoA [RHEA:44860] PMID:10486279
  Location: Peroxisome
  Function: Beta-oxidation of fatty acids. The highest activity concerns the C6 to C10 chain length substrate. Converts the end product of pristanic acid beta oxidation, 4,8-dimethylnonanoyl-CoA, to its corresponding carnitine ester.
Member: Delta(3,5)-Delta(2,4)-dienoyl-CoA isomerase, mitochondrial, gene ECH1, UniProt Q13011, EC 5.3.3.21
  a (3E,5Z)-dienoyl-CoA => a (2E,4E)-(5,6-saturated)-dienoyl-CoA [RHEA:45240] PMID:26474213
  (3E,5Z)-octadienoyl-CoA => (2E,4E)-octadienoyl-CoA [RHEA:45244] PMID:26474213
  (3E,5Z,8Z,11Z,14Z)-eicosapentaenoyl-CoA => (2E,4E,8Z,11Z,14Z)-eicosapentaenoyl-CoA [RHEA:45224] PMID:26474213
  (3E,5Z)-tetradecadienoyl-CoA => (2E,4E)-tetradecadienoyl-CoA [RHEA:47468] PMID:26474213
  (3E,5Z,8Z)-tetradecatrienoyl-CoA => (2E,4E,8Z)-tetradecatrienoyl-CoA [RHEA:84515] PMID:26474213
  (3E,5Z,8Z,11Z)-tetradecatetraenoyl-CoA => (2E,4E,8Z,11Z)-tetradecatetraenoyl-CoA [RHEA:84543] PMID:26474213
  Location: Mitochondrion. Peroxisome
  Function: Auxiliary enzyme in the beta-oxidation of mono- and polyunsaturated fatty acids (PubMed:26474213). Together with the 2,4-dienoyl-CoA reductase (DECR) and the Enoyl-CoA delta isomerase 1 (ECI1) they allow reentrance of the enoyl-CoA into the beta-oxidation cycle (PubMed:26474213). Able to isomerize 3-trans,5-cis-dienoyl-CoA (3E,5Z-dienoyl-CoA) to 2-trans,4-trans-dienoyl-CoA (2E,4E-dienoyl-CoA), a crucial step in the beta-oxidation of unsaturated fatty acids with double bonds at odd position (By similarity) (PubMed:26474213). Based on its established catalytic mechanism, it is predicted to act also on other fatty acids besides those tested experimentally (Probable).
  Evidence for the pathway: by similarity
Member: Enoyl-CoA hydratase, mitochondrial, gene ECHS1, UniProt P30084, EC 4.2.1.17, 5.3.3.8
  a (2E)-enoyl-CoA + H2O => a (3S)-3-hydroxyacyl-CoA [RHEA:16105] PMID:26251176
  a (3E)-enoyl-CoA => a 4-saturated (2E)-enoyl-CoA [RHEA:45228]
  (3E)-hexenoyl-CoA => (2E)-hexenoyl-CoA [RHEA:45736]
  (2E)-butenoyl-CoA + H2O => (3S)-3-hydroxybutanoyl-CoA [RHEA:26558] PMID:26251176
  3-methylbut-2-enoyl-CoA + H2O => 3-hydroxyisovaleryl-CoA [RHEA:31079] PMID:26251176
  acryloyl-CoA + H2O => 3-hydroxypropanoyl-CoA [RHEA:26518] PMID:26251176
  (2E)-butenoyl-CoA + H2O => 3-hydroxybutanoyl-CoA [RHEA:45584] PMID:26251176
  2-methylpropenoyl-CoA + H2O => (S)-3-hydroxyisobutanoyl-CoA [RHEA:31175] PMID:26251176
  (2E)-hexenoyl-CoA + H2O => (3S)-hydroxyhexanoyl-CoA [RHEA:30547]
  (2E)-decenoyl-CoA + H2O => (3S)-hydroxydecanoyl-CoA [RHEA:31191]
  Location: Mitochondrion matrix
  Function: Converts unsaturated trans-2-enoyl-CoA species ((2E)-enoyl-CoA) to the corresponding (3S)-3hydroxyacyl-CoA species through addition of a water molecule to the double bond (PubMed:25125611, PubMed:26251176). Catalyzes the hydration of medium- and short-chained fatty enoyl-CoA thioesters from 4 carbons long (C4) up to C16 (PubMed:26251176). Has high substrate specificity for crotonyl-CoA ((2E)-butenoyl-CoA) and moderate specificity for acryloyl-CoA, 3-methylcrotonyl-CoA (3-methyl-(2E)-butenoyl-CoA) and methacrylyl-CoA ((2E)-2-methylpropenoyl-CoA) (PubMed:26251176). Can bind tiglyl-CoA (2-methylcrotonoyl-CoA), but hydrates only a small amount of this substrate (PubMed:26251176). Plays a key role in the beta-oxidation spiral of short- and medium-chain fatty acid oxidation (PubMed:25125611, PubMed:26251176). At a lower rate than the hydratase reaction, catalyzes the isomerase reaction of trans-3-enoyl-CoA species (such as (3E)-hexenoyl-CoA) to trans-2-enoyl-CoA species (such as (2E)-hexenoyl-CoA), which are subsequently hydrated to 3(S)-3-hydroxyacyl-CoA species (such as (3S)-hydroxyhexanoyl-CoA) (By similarity).
  Evidence for the pathway: experimental (PMID:25125611, PMID:26251176)
Member: Enoyl-CoA delta isomerase 1, mitochondrial, gene ECI1, UniProt P42126, EC 5.3.3.8
  a (3Z)-enoyl-CoA => a 4-saturated (2E)-enoyl-CoA [RHEA:45900] PMID:7818490, PMID:26474213
  a (3E)-enoyl-CoA => a 4-saturated (2E)-enoyl-CoA [RHEA:45228] PMID:7818490, PMID:26474213
  (3E)-hexadecenoyl-CoA => (2E)-hexadecenoyl-CoA [RHEA:83231] PMID:26474213, PMID:7818490
  (3Z)-tetradecenoyl-CoA => (2E)-tetradecenoyl-CoA [RHEA:29847] PMID:26474213, PMID:7818490
  (3Z)-dodecenoyl-CoA => (2E)-dodecenoyl-CoA [RHEA:23716] PMID:26474213, PMID:7818490
  (3Z)-decenoyl-CoA => (2E)-decenoyl-CoA [RHEA:77195] PMID:26474213, PMID:7818490
  (3E)-decenoyl-CoA => (2E)-decenoyl-CoA [RHEA:45752] PMID:26474213, PMID:7818490
  (3Z)-octenoyl-CoA => (2E)-octenoyl-CoA [RHEA:46044] PMID:7818490, PMID:26474213
  (3Z)-hexenoyl-CoA => (2E)-hexenoyl-CoA [RHEA:45748] PMID:26474213, PMID:7818490
  (3E)-tetradecenoyl-CoA => (2E)-tetradecenoyl-CoA [RHEA:47476] PMID:26474213, PMID:7818490
  (3E,5Z)-tetradecadienoyl-CoA => (2E,5Z)-tetradecadienoyl-CoA [RHEA:47464] PMID:26474213, PMID:7818490
  (2E,5Z,8Z)-tetradecatrienoyl-CoA => (3E,5Z,8Z)-tetradecatrienoyl-CoA [RHEA:84487] PMID:26474213, PMID:7818490
  (3E,8Z)-tetradecadienoyl-CoA => (2E,8Z)-tetradecadienoyl-CoA [RHEA:84547] PMID:26474213, PMID:7818490
  (2E,5Z,8Z,11Z)-tetradecatetraenoyl-CoA => (3E,5Z,8Z,11Z)-tetradecatetraenoyl-CoA [RHEA:84491] PMID:26474213, PMID:7818490
  (3E,8Z,11Z)-tetradecatrienoyl-CoA => (2E,8Z,11Z)-tetradecatrienoyl-CoA [RHEA:84555] PMID:26474213, PMID:7818490
  (3E,7Z)-decadienoyl-CoA => (2E,7Z)-decadienoyl-CoA [RHEA:84559] PMID:26474213, PMID:7818490
  (3E,5Z)-octadienoyl-CoA => (2E,5Z)-octadienoyl-CoA [RHEA:49932] PMID:26474213, PMID:7818490
  (3E)-octenoyl-CoA => (2E)-octenoyl-CoA [RHEA:49852] PMID:26474213, PMID:7818490
  (3E,7Z,10Z)-hexadecatrienoyl-CoA => (2E,7Z,10Z)-hexadecatrienoyl-CoA [RHEA:84563] PMID:26474213, PMID:7818490
  (3E,7Z,10Z,13Z)-hexadecatetraenoyl-CoA => (2E,7Z,10Z,13Z)-hexadecatetraenoyl-CoA [RHEA:84843] PMID:26474213, PMID:7818490
  Location: Mitochondrion matrix
  Evidence for the pathway: experimental (PMID:7818490)
Member: Enoyl-CoA delta isomerase 2, gene ECI2, UniProt O75521, EC 5.3.3.8
  a (3Z)-enoyl-CoA => a 4-saturated (2E)-enoyl-CoA [RHEA:45900] PMID:10419495
  (3Z)-octenoyl-CoA => (2E)-octenoyl-CoA [RHEA:46044] PMID:10419495
  a (3E)-enoyl-CoA => a 4-saturated (2E)-enoyl-CoA [RHEA:45228] PMID:25515061
  (3Z)-tetradecenoyl-CoA => (2E)-tetradecenoyl-CoA [RHEA:29847]
  (3E)-tetradecenoyl-CoA => (2E)-tetradecenoyl-CoA [RHEA:47476] PMID:25515061
  (3E)-octenoyl-CoA => (2E)-octenoyl-CoA [RHEA:49852] PMID:25515061
  (3E)-nonenoyl-CoA => (2E)-nonenoyl-CoA [RHEA:46068]
  (3E)-hexadecenoyl-CoA => (2E)-hexadecenoyl-CoA [RHEA:83231] PMID:25515061
  (3Z)-decenoyl-CoA => (2E)-decenoyl-CoA [RHEA:77195] PMID:10419495, PMID:25515061
  (3Z)-dodecenoyl-CoA => (2E)-dodecenoyl-CoA [RHEA:23716] PMID:10419495
  (3E)-decenoyl-CoA => (2E)-decenoyl-CoA [RHEA:45752] PMID:25515061
  Location: [Isoform 1]: Mitochondrion. [Isoform 2]: Peroxisome matrix
  Function: Auxiliary enzyme in the beta-oxidation of mono- and polyunsaturated fatty acids (PubMed:10419495). Together with the 2,4-dienoyl-CoA reductase (DECR) and the Delta(3,5)-Delta(2,4)-dienoyl-CoA isomerase (ECH), they allow the reentrance of the enoyl-CoA into the beta-oxidation cycle (PubMed:10419495). Able to isomerize both 3-cis (3Z) and 3-trans (3E) double bonds into the 2-trans (2E) form in a range of fatty enoyl-CoA species, with a preference for (3E)-enoyl-CoAs over (3Z)-enoyl-CoAs (PubMed:10419495, PubMed:25515061). Based on its established catalytic mechanism, it is predicted to act also on other fatty acids besides those tested experimentally (Probable).
  Evidence for the pathway: experimental (PMID:10419495)
Member: Peroxisomal bifunctional enzyme, gene EHHADH, UniProt Q08426, EC 4.2.1.17, 5.3.3.8, 1.1.1.35
  a (3S)-3-hydroxyacyl-CoA => a (2E)-enoyl-CoA + H2O [RHEA:16105] PMID:15060085
  a 4-saturated-(3S)-3-hydroxyacyl-CoA => a (3E)-enoyl-CoA + H2O [RHEA:20724]
  a (3Z)-enoyl-CoA => a 4-saturated (2E)-enoyl-CoA [RHEA:45900]
  a (3E)-enoyl-CoA => a 4-saturated (2E)-enoyl-CoA [RHEA:45228]
  a (3S)-3-hydroxyacyl-CoA + NAD(+) => a 3-oxoacyl-CoA + NADH + H(+) [RHEA:22432] PMID:15060085
  (2E)-2-methylbut-2-enoyl-CoA + H2O => (2S,3S)-3-hydroxy-2-methylbutanoyl-CoA [RHEA:31119]
  (3S)-hydroxyhexadecanoyl-CoA + NAD(+) => 3-oxohexadecanoyl-CoA + NADH + H(+) [RHEA:31159] PMID:15060085
  (2E)-hexadecenoyl-CoA + H2O => (3S)-hydroxyhexadecanoyl-CoA [RHEA:31163] PMID:15060085
  (2E)-hexadecenedioyl-CoA + H2O => (3S)-hydroxyhexadecanedioyl-CoA [RHEA:40259] PMID:15060085
  (3S)-hydroxyhexadecanedioyl-CoA + NAD(+) => 3-oxohexadecanedioyl-CoA + NADH + H(+) [RHEA:40267] PMID:15060085
  (2E,5Z)-tetradecadienoyl-CoA => (3E,5Z)-tetradecadienoyl-CoA [RHEA:47464]
  (2E,5Z)-octadienoyl-CoA => (3E,5Z)-octadienoyl-CoA [RHEA:49932]
  (3S)-hydroxydecanoyl-CoA + NAD(+) => 3-oxodecanoyl-CoA + NADH + H(+) [RHEA:31187]
  (3E)-decenoyl-CoA => (2E)-decenoyl-CoA [RHEA:45752]
  (3Z)-hexenoyl-CoA => (2E)-hexenoyl-CoA [RHEA:45748]
  (3E)-hexenoyl-CoA => (2E)-hexenoyl-CoA [RHEA:45736]
  (2E)-decenoyl-CoA + H2O => (3S)-hydroxydecanoyl-CoA [RHEA:31191]
  (2E)-hexenoyl-CoA + H2O => (3S)-hydroxyhexanoyl-CoA [RHEA:30547]
  Regulation: Enzyme activity enhanced by acetylation.
  Location: Peroxisome
  Function: Peroxisomal trifunctional enzyme possessing 2-enoyl-CoA hydratase, 3-hydroxyacyl-CoA dehydrogenase, and delta 3, delta 2-enoyl-CoA isomerase activities. Catalyzes two of the four reactions of the long chain fatty acids peroxisomal beta-oxidation pathway (By similarity). Can also use branched-chain fatty acids such as 2-methyl-2E-butenoyl-CoA as a substrate, which is hydrated into (2S,3S)-3-hydroxy-2-methylbutanoyl-CoA (By similarity). Optimal isomerase for 2,5 double bonds into 3,5 form isomerization in a range of enoyl-CoA species (Probable). Also able to isomerize both 3-cis and 3-trans double bonds into the 2-trans form in a range of enoyl-CoA species (By similarity). With HSD17B4, catalyzes the hydration of trans-2-enoyl-CoA and the dehydrogenation of 3-hydroxyacyl-CoA, but with opposite chiral specificity (PubMed:15060085). Regulates the amount of medium-chain dicarboxylic fatty acids which are essential regulators of all fatty acid oxidation pathways (By similarity). Also involved in the degradation of long-chain dicarboxylic acids through peroxisomal beta-oxidation (PubMed:15060085).
  Evidence for the pathway: experimental (PMID:15060085)
Member: Hydroxyacyl-coenzyme A dehydrogenase, mitochondrial, gene HADH, UniProt Q16836, EC 1.1.1.35
  a (3S)-3-hydroxyacyl-CoA + NAD(+) = a 3-oxoacyl-CoA + NADH + H(+) [RHEA:22432] PMID:10231530, PMID:11489939, PMID:16725361
  (3S)-3-hydroxybutanoyl-CoA + NAD(+) = acetoacetyl-CoA + NADH + H(+) [RHEA:30799] PMID:10231530, PMID:16725361
  (3S)-hydroxydecanoyl-CoA + NAD(+) = 3-oxodecanoyl-CoA + NADH + H(+) [RHEA:31187]
  (3S)-hydroxyhexadecanoyl-CoA + NAD(+) = 3-oxohexadecanoyl-CoA + NADH + H(+) [RHEA:31159]
  Location: Mitochondrion matrix
  Function: Mitochondrial fatty acid beta-oxidation enzyme that catalyzes the third step of the beta-oxidation cycle for medium and short-chain 3-hydroxy fatty acyl-CoAs (C4 to C10) (PubMed:10231530, PubMed:11489939, PubMed:16725361). Plays a role in the control of insulin secretion by inhibiting the activation of glutamate dehydrogenase 1 (GLUD1), an enzyme that has an important role in regulating amino acid-induced insulin secretion (By similarity). Plays a role in the maintenance of normal spermatogenesis through the reduction of fatty acid accumulation in the testes (By similarity).
  Evidence for the pathway: experimental (PMID:11489939, PMID:16725361)
Member: Trifunctional enzyme subunit alpha, mitochondrial, gene HADHA, UniProt P40939, EC 2.3.1.-, 4.2.1.17, 1.1.1.211
  a (2E)-enoyl-CoA + H2O => a (3S)-3-hydroxyacyl-CoA [RHEA:16105] PMID:1550553, PMID:8135828
  a long-chain (3S)-3-hydroxy fatty acyl-CoA + NAD(+) => a long-chain 3-oxo-fatty acyl-CoA + NADH + H(+) [RHEA:52656] PMID:1550553, PMID:8135828, PMID:8163672
  1'-[1,2-diacyl-sn-glycero-3-phospho],3'-[1-acyl-sn-glycero-3-phospho]-glycerol + an acyl-CoA => a cardiolipin + CoA [RHEA:35839] PMID:23152787
  (2E)-eicosenoyl-CoA + H2O => (3S)-hydroxyeicosanoyl-CoA [RHEA:78591] PMID:1550553, PMID:8135828, PMID:8163672
  (2E)-octadecenoyl-CoA + H2O => (3S)-hydroxyoctadecanoyl-CoA [RHEA:78603] PMID:1550553, PMID:8135828, PMID:8163672
  (2E)-hexadecenoyl-CoA + H2O => (3S)-hydroxyhexadecanoyl-CoA [RHEA:31163] PMID:8135828, PMID:8163672, PMID:8651282, PMID:1550553
  (2E)-tetradecenoyl-CoA + H2O => (3S)-hydroxytetradecanoyl-CoA [RHEA:31171] PMID:1550553, PMID:8135828, PMID:8163672
  (2E)-dodecenoyl-CoA + H2O => (3S)-3-hydroxydodecanoyl-CoA [RHEA:31075] PMID:8163672, PMID:1550553, PMID:8135828
  (2E)-decenoyl-CoA + H2O => (3S)-hydroxydecanoyl-CoA [RHEA:31191] PMID:1550553, PMID:8163672
  (2E)-octenoyl-CoA + H2O => (3S)-hydroxyoctanoyl-CoA [RHEA:31199] PMID:1550553, PMID:8163672, PMID:8135828
  (2E)-hexenoyl-CoA + H2O => (3S)-hydroxyhexanoyl-CoA [RHEA:30547] PMID:1550553, PMID:8163672
  (2E,11Z)-eicosadienoyl-CoA + H2O => (3S)-hydroxy-(11Z)-eicosenoyl-CoA [RHEA:83067] PMID:1550553, PMID:38372965, PMID:8135828, PMID:8163672
  (2E,9Z)-octadecadienoyl-CoA + H2O => (3S)-hydroxy-(9Z-octadecenoyl)-CoA [RHEA:47424] PMID:1550553, PMID:38372965, PMID:8135828, PMID:8163672
  (2E,7Z)-hexadecadienoyl-CoA + H2O => (3S)-hydroxy-(7Z-hexadecenoyl)-CoA [RHEA:47436] PMID:1550553, PMID:38372965, PMID:8135828, PMID:8163672
  (2E,5Z)-tetradecadienoyl-CoA + H2O => (3S)-hydroxy-(5Z-tetradecenoyl)-CoA [RHEA:47452] PMID:1550553, PMID:38372965, PMID:8135828, PMID:8163672
  (2E,11Z)-octadecadienoyl-CoA + H2O => (3S)-hydroxy-(11Z)-octadecenoyl-CoA [RHEA:83027] PMID:1550553, PMID:38372965, PMID:8135828, PMID:8163672
  (2E,9Z)-hexadecadienoyl-CoA + H2O => (3S)-hydroxy-(9Z-hexadecenoyl)-CoA [RHEA:82923] PMID:1550553, PMID:38372965, PMID:8135828, PMID:8163672
  (2E,7Z)-tetradecadienoyl-CoA + H2O => (3S)-hydroxy-(7Z)-tetradecenoyl-CoA [RHEA:82995] PMID:1550553, PMID:38372965, PMID:8135828, PMID:8163672
  (2E,5Z)-dodecadienoyl-CoA + H2O => (3S)-hydroxy-(5Z)-dodecenoyl-CoA [RHEA:82959] PMID:1550553, PMID:38372965, PMID:8135828, PMID:8163672
  (2E,6Z)-hexadecadienoyl-CoA + H2O => (3S)-hydroxy-(6Z)-hexadecenoyl-CoA [RHEA:83147] PMID:1550553, PMID:38372965, PMID:8135828, PMID:8163672
  (2E,6Z)-octadecadienoyl-CoA + H2O => (3S)-hydroxy-(6Z)-octadecenoyl-CoA [RHEA:83211] PMID:1550553, PMID:38372965, PMID:8135828, PMID:8163672
  (2E,9Z)-eicosadienoyl-CoA + H2O => (3S)-hydroxy-(9Z)-eicosenoyl-CoA [RHEA:83359] PMID:1550553, PMID:38372965, PMID:8135828, PMID:8163672
  (2E,7Z)-octadecadienoyl-CoA + H2O => (3S)-hydroxy-(7Z)-octadecenoyl-CoA [RHEA:83375] PMID:1550553, PMID:38372965, PMID:8135828, PMID:8163672
  (2E,5Z)-hexadecadienoyl-CoA + H2O => (3S)-hydroxy-(5Z)-hexadecenoyl-CoA [RHEA:83391] PMID:1550553, PMID:38372965, PMID:8135828, PMID:8163672
  (2E,9Z,12Z)-octadecatrienoyl-CoA + H2O => (3S)-hydroxy-(9Z,12Z)-octadecadienoyl-CoA [RHEA:84395] PMID:1550553, PMID:38372965, PMID:8135828, PMID:8163672
  (2E,7Z,10Z)-hexadecatrienoyl-CoA + H2O => (3S)-hydroxy-(7Z,10Z)-hexadecadienoyl-CoA [RHEA:84399] PMID:1550553, PMID:38372965, PMID:8135828, PMID:8163672
  (2E,8Z)-tetradecadienoyl-CoA + H2O => (3S)-hydroxy-(8Z)-tetradecenoyl-CoA [RHEA:84403] PMID:1550553, PMID:38372965, PMID:8135828, PMID:8163672
  (2E,6Z)-dodecadienoyl-CoA + H2O => (3S)-hydroxy-(6Z)-dodecenoyl-CoA [RHEA:84407] PMID:1550553, PMID:38372965, PMID:8135828, PMID:8163672
  (2E,9Z,12Z,15Z)-octadecatetraenoyl-CoA + H2O => (3S)-hydroxy-(9Z,12Z,15Z)-octadecatrienoyl-CoA [RHEA:84627] PMID:1550553, PMID:38372965, PMID:8135828, PMID:8163672
  (2E,7Z,10Z,13Z)-hexadecatetraenoyl-CoA + H2O => (3S)-hydroxy-(7Z,10Z,13Z)-hexadecatrienoyl-CoA [RHEA:84631] PMID:1550553, PMID:38372965, PMID:8135828, PMID:8163672
  (2E,8Z,11Z)-tetradecatrienoyl-CoA + H2O => (3S)-hydroxy-(8Z,11Z)-tetradecadienoyl-CoA [RHEA:84655] PMID:1550553, PMID:38372965, PMID:8135828, PMID:8163672
  (2E,6Z,9Z)-dodecatrienoyl-CoA + H2O => (3S)-hydroxy-(6Z,9Z)-dodecadienoyl-CoA [RHEA:84659] PMID:1550553, PMID:38372965, PMID:8135828, PMID:8163672
  (2E,7Z)-decadienoyl-CoA + H2O => (3S)-hydroxy-(7Z)-decenoyl-CoA [RHEA:84663] PMID:1550553, PMID:38372965, PMID:8135828, PMID:8163672
  (2E,6Z,9Z,12Z)-octadecatetraenoyl-CoA + H2O => (3S)-hydroxy-(6Z,9Z,12Z)-octadecatrienoyl-CoA [RHEA:84667] PMID:1550553, PMID:38372965, PMID:8135828, PMID:8163672
  (2E,6Z,9Z,12Z,15Z)-octadecapentaenoyl-CoA + H2O => (3S)-hydroxy-(6Z,9Z,12Z,15Z)-octadecatetraenoyl-CoA [RHEA:85127] PMID:1550553, PMID:38372965, PMID:8135828, PMID:8163672
  (3S)-hydroxyeicosanoyl-CoA + NAD(+) => 3-oxoeicosanoyl-CoA + NADH + H(+) [RHEA:78731] PMID:8163672, PMID:8651282
  (3S)-hydroxyoctadecanoyl-CoA + NAD(+) => 3-oxooctadecanoyl-CoA + NADH + H(+) [RHEA:78739] PMID:8163672, PMID:8651282
  (3S)-hydroxyhexadecanoyl-CoA + NAD(+) => 3-oxohexadecanoyl-CoA + NADH + H(+) [RHEA:31159] PMID:8135828, PMID:8163672, PMID:8651282
  (3S)-hydroxytetradecanoyl-CoA + NAD(+) => 3-oxotetradecanoyl-CoA + NADH + H(+) [RHEA:31167] PMID:8163672, PMID:8651282
  (3S)-3-hydroxydodecanoyl-CoA + NAD(+) => 3-oxododecanoyl-CoA + NADH + H(+) [RHEA:31179] PMID:8163672
  (3S)-hydroxydecanoyl-CoA + NAD(+) => 3-oxodecanoyl-CoA + NADH + H(+) [RHEA:31187] PMID:1550553, PMID:8163672
  (3S)-hydroxyoctanoyl-CoA + NAD(+) => 3-oxooctanoyl-CoA + NADH + H(+) [RHEA:31195] PMID:1550553, PMID:8163672
  (3S)-hydroxyhexanoyl-CoA + NAD(+) => 3-oxohexanoyl-CoA + NADH + H(+) [RHEA:31143] PMID:1550553, PMID:8163672
  (3S)-hydroxy-(11Z)-eicosenoyl-CoA + NAD(+) => 3-oxo-(11Z)-eicosenoyl-CoA + NADH + H(+) [RHEA:83079] PMID:1550553, PMID:38372965, PMID:8163672, PMID:8651282
  (3S)-hydroxy-(9Z-octadecenoyl)-CoA + NAD(+) => 3-oxo-(9Z-octadecenoyl)-CoA + NADH + H(+) [RHEA:47428] PMID:1550553, PMID:38372965, PMID:8163672, PMID:8651282
  (3S)-hydroxy-(7Z-hexadecenoyl)-CoA + NAD(+) => 3-oxo-(7Z-hexadecenoyl)-CoA + NADH + H(+) [RHEA:47440] PMID:1550553, PMID:38372965, PMID:8163672, PMID:8651282
  (3S)-hydroxy-(5Z-tetradecenoyl)-CoA + NAD(+) => 3-oxo-(5Z-tetradecenoyl)-CoA + NADH + H(+) [RHEA:47456] PMID:1550553, PMID:38372965, PMID:8163672, PMID:8651282
  (3S)-hydroxy-(11Z)-octadecenoyl-CoA + NAD(+) => 3-oxo-(11Z)-octadecenoyl-CoA + NADH + H(+) [RHEA:83031] PMID:1550553, PMID:38372965, PMID:8163672, PMID:8651282
  (3S)-hydroxy-(9Z-hexadecenoyl)-CoA + NAD(+) => 3-oxo-(9Z-hexadecenoyl)-CoA + NADH + H(+) [RHEA:82931] PMID:1550553, PMID:38372965, PMID:8163672, PMID:8651282
  (3S)-hydroxy-(7Z)-tetradecenoyl-CoA + NAD(+) => 3-oxo-(7Z)-tetradecenoyl-CoA + NADH + H(+) [RHEA:82999] PMID:1550553, PMID:38372965, PMID:8163672, PMID:8651282
  (3S)-hydroxy-(5Z)-dodecenoyl-CoA + NAD(+) => 3-oxo-(5Z)-dodecenoyl-CoA + NADH + H(+) [RHEA:83003] PMID:1550553, PMID:38372965, PMID:8163672, PMID:8651282
  (3S)-hydroxy-(6Z)-hexadecenoyl-CoA + NAD(+) => 3-oxo-(6Z)-hexadecenoyl-CoA + NADH + H(+) [RHEA:83139] PMID:1550553, PMID:38372965, PMID:8163672, PMID:8651282
  (3S)-hydroxy-(6Z)-octadecenoyl-CoA + NAD(+) => 3-oxo-(6Z)-octadecenoyl-CoA + NADH + H(+) [RHEA:83215] PMID:1550553, PMID:38372965, PMID:8163672, PMID:8651282
  (3S)-hydroxy-(9Z)-eicosenoyl-CoA + NAD(+) => 3-oxo-(9Z)-eicosenoyl-CoA + NADH + H(+) [RHEA:83363] PMID:1550553, PMID:38372965, PMID:8163672, PMID:8651282
  (3S)-hydroxy-(7Z)-octadecenoyl-CoA + NAD(+) => 3-oxo-(7Z)-octadecenoyl-CoA + NADH + H(+) [RHEA:83379] PMID:1550553, PMID:38372965, PMID:8163672, PMID:8651282
  (3S)-hydroxy-(5Z)-hexadecenoyl-CoA + NAD(+) => 3-oxo-(5Z)-hexadecenoyl-CoA + NADH + H(+) [RHEA:83395] PMID:1550553, PMID:38372965, PMID:8163672, PMID:8651282
  (3S)-hydroxy-(9Z,12Z)-octadecadienoyl-CoA + NAD(+) => 3-oxo-(9Z,12Z)-octadecadienoyl-CoA + NADH + H(+) [RHEA:84427] PMID:1550553, PMID:38372965, PMID:8163672, PMID:8651282
  (3S)-hydroxy-(7Z,10Z)-hexadecadienoyl-CoA + NAD(+) => 3-oxo-(7Z,10Z)-hexadecadienoyl-CoA + NADH + H(+) [RHEA:84411] PMID:1550553, PMID:38372965, PMID:8163672, PMID:8651282
  (3S)-hydroxy-(8Z)-tetradecenoyl-CoA + NAD(+) => 3-oxo-(8Z)-tetradecenoyl-CoA + NADH + H(+) [RHEA:84415] PMID:1550553, PMID:38372965, PMID:8163672, PMID:8651282
  (3S)-hydroxy-(6Z)-dodecenoyl-CoA + NAD(+) => 3-oxo-(6Z)-dodecenoyl-CoA + NADH + H(+) [RHEA:84419] PMID:1550553, PMID:38372965, PMID:8163672, PMID:8651282
  (3S)-hydroxy-(9Z,12Z,15Z)-octadecatrienoyl-CoA + NAD(+) => 3-oxo-(9Z,12Z,15Z)-octadecatrienoyl-CoA + NADH + H(+) [RHEA:84671] PMID:1550553, PMID:38372965, PMID:8163672, PMID:8651282
  (3S)-hydroxy-(7Z,10Z,13Z)-hexadecatrienoyl-CoA + NAD(+) => 3-oxo-(7Z,10Z,13Z)-hexadecatrienoyl-CoA + NADH + H(+) [RHEA:84675] PMID:1550553, PMID:38372965, PMID:8163672, PMID:8651282
  (3S)-hydroxy-(8Z,11Z)-tetradecadienoyl-CoA + NAD(+) => 3-oxo-(8Z,11Z)-tetradecadienoyl-CoA + NADH + H(+) [RHEA:84679] PMID:1550553, PMID:38372965, PMID:8163672, PMID:8651282
  (3S)-hydroxy-(6Z,9Z)-dodecadienoyl-CoA + NAD(+) => 3-oxo-(6Z,9Z)-dodecadienoyl-CoA + NADH + H(+) [RHEA:84683] PMID:1550553, PMID:38372965, PMID:8163672, PMID:8651282
  (3S)-hydroxy-(7Z)-decenoyl-CoA + NAD(+) => 3-oxo-(7Z)-decenoyl-CoA + NADH + H(+) [RHEA:84687] PMID:1550553, PMID:38372965, PMID:8163672, PMID:8651282
  (3S)-hydroxy-(6Z,9Z,12Z)-octadecatrienoyl-CoA + NAD(+) => 3-oxo-(6Z,9Z,12Z)-octadecatrienoyl-CoA + NADH + H(+) [RHEA:84691] PMID:1550553, PMID:38372965, PMID:8163672, PMID:8651282
  (3S)-hydroxy-(6Z,9Z,12Z,15Z)-octadecatetraenoyl-CoA + NAD(+) => 3-oxo-(6Z,9Z,12Z,15Z)-octadecatetraenoyl-CoA + NADH + H(+) [RHEA:85131] PMID:1550553, PMID:38372965, PMID:8163672, PMID:8651282
  1'-[1,2-di-(9Z,12Z-octadecadienoyl)-sn-glycero-3-phospho]-3'-[1-(9Z,12Z-octadecadienoyl)-sn-glycero-3-phospho]-glycerol + hexadecanoyl-CoA => 1'-[1,2-di-(9Z,12Z-octadecadienoyl)-sn-glycero-3-phospho]-3'-[1-(9Z,12Z-octadecadienoyl)-2-hexadecanoyl-sn-glycero-3-phospho]-glycerol + CoA [RHEA:43680] PMID:23152787
  1'-[1,2-di-(9Z,12Z-octadecadienoyl)-sn-glycero-3-phospho]-3'-[1-(9Z,12Z-octadecadienoyl)-sn-glycero-3-phospho]-glycerol + (9Z)-octadecenoyl-CoA => 1'-[1,2-di-(9Z,12Z-octadecadienoyl)-sn-glycero-3-phospho]-3'-[1-(9Z,12Z-octadecadienoyl)-2-(9Z-octadecenoyl)-sn-glycero-3-phospho]-glycerol + CoA [RHEA:43676] PMID:23152787
  1'-[1,2-di-(9Z,12Z-octadecadienoyl)-sn-glycero-3-phospho]-3'-[1-(9Z,12Z-octadecadienoyl)-sn-glycero-3-phospho]-glycerol + (9Z,12Z)-octadecadienoyl-CoA => 1',3'-bis-[1,2-di-(9Z,12Z-octadecadienoyl)-sn-glycero-3-phospho]-glycerol + CoA [RHEA:43672] PMID:23152787
  Location: Mitochondrion. Mitochondrion inner membrane
  Function: Mitochondrial trifunctional enzyme catalyzes the last three of the four reactions of the mitochondrial beta-oxidation pathway (PubMed:1550553, PubMed:29915090, PubMed:30850536, PubMed:8135828, PubMed:31604922). The mitochondrial beta-oxidation pathway is the major energy-producing process in tissues and is performed through cycles of four consecutive reactions (PubMed:29915090). Each beta-oxidation cycle shortens the fatty acyl-CoA by two carbons, yielding one acetyl-CoA (for the citric acid cycle), one FADH(2), and one NADH (which donate electrons to the respiratory chain for ATP production) (PubMed:29915090). These cycles repeat until the chain is fully degraded to acetyl-CoA units (PubMed:29915090). Among the enzymes involved in this pathway, the trifunctional protein--responsible for the hydration, dehydrogenation, and thiolysis steps, shows specificity for long-chain fatty acids, such as those from dietary and stored fats (PubMed:30850536, PubMed:31604922). Mitochondrial trifunctional enzyme is a heterotetrameric complex composed of two proteins, the trifunctional enzyme subunit alpha/HADHA described here carries the 2,3-enoyl-CoA hydratase and the 3-hydroxyacyl-CoA dehydrogenase activities while the trifunctional enzyme subunit beta/HADHB bears the 3-ketoacyl-CoA thiolase activity (Probable) (PubMed:29915090, PubMed:30850536, PubMed:8135828). These activities have been experimentally confirmed on a few substrates derived from beta-oxidation of long-chain saturated fatty acids such as palmitate (hexadecanoate) and laurate (dodecanoate) (PubMed:1550553, PubMed:8135828, PubMed:8163672, PubMed:8651282). In addition, based on its established catalytic mechanism, and combined genetic interaction or mutant phenotype evidence, it is predicted to act also on other substrates, including long-chain unsaturated fatty acids such as oleate (9Z-octadecenoate), linoleate (9Z,12Z-octadecadienoate), linolenate (9Z,12Z,15Z-octadecatrienoate), and others (Probable) (PubMed:26474213). Independently of subunit beta, HADHA also exhibits a cardiolipin acyltransferase activity that participates in cardiolipin remodeling; cardiolipin is a major mitochondrial membrane phospholipid (PubMed:23152787, PubMed:31604922). HADHA may act downstream of Tafazzin/TAZ, that remodels monolysocardiolipin (MLCL) to a cardiolipin intermediate, and then HADHA may continue to remodel this species into mature tetralinoleoyl-cardiolipin (PubMed:31604922). Has also been proposed to act directly on MLCL; capable of acylating MLCL using different acyl-CoA substrates, with highest activity for oleoyl-CoA (PubMed:23152787).
  Evidence for the pathway: experimental (PMID:1550553, PMID:8135828)

Pathway: fatty acid beta-oxidation (lipid metabolism) in Homo sapiens (Human). (part 1 of 2)
